CXCR4

Organism: Homo sapiens
Source: NetPath / Institute of Bioinformatics

Steps (the source gives no order; links and order are inferred where one step's product is used by another):

1. Transport
Equation: PRKCZ [cytoplasm] → PRKCZ [plasma membrane]
PMID: 15630457
Next: step 2

2. Phosphorylation
Equation: PRKCZ → PRKCZ {phosphorylated}
Location: plasma membrane

3. Transport
Equation: PTK2 [cytoplasm] → PTK2 [plasma membrane]
PMID: 15728464
Next: step 4

4. Phosphorylation
Equation: PTK2 → PTK2 {phosphorylated}
Location: plasma membrane

5. Transport
Equation: NFKB1 [cytoplasm] → NFKB1 [Nucleus]
PMID: 19285061

6. Binding
Participants: CXCR4, SDC4
Location: plasma membrane
PMID: 15819887

7. Binding
Participants: ITGB2, ICAM1
Location: extracellular region
PMID: 18802065

8. Transport
Equation: RELA [cytoplasm] → RELA [Nucleus]
PMID: 16267013

9. Binding
Participants: PTPN6, CXCR4
Location: cytoplasm
PMID: 10506573

10. Binding
Participants: BCAR1, NCK1
PMID: 12135674

11. Binding
Participants: ARRB2, CXCR4
Location: cytoplasm
PMID: 10644702

12. Binding
Participants: TFF2, CXCR4
Location: extracellular region
PMID: 19064997

13. Transport
Equation: PIK3R2:PIK3R1 [cytoplasm] → PIK3R2:PIK3R1 [plasma membrane]
Where:
  PIK3R2:PIK3R1 = complex of PIK3R2, PIK3R1
PMID: 15728464

14. Binding
Participants: RHOA, VAV2
Location: cytoplasm
PMID: 16397238

15. Transport
Equation: STAT3 [cytoplasm] → STAT3 [Nucleus]
PMID: 10506573

16. Binding
Participants: CBL, FYB (FYB1)
Location: cytoplasm
PMID: 16503409

17. Binding
Participants: CXCR4, CXCL12
Location: plasma membrane
PMID: 9551924, 10074122, 20162608, 10233851

18. Binding
Participants: STAT1, CXCR4
Location: cytoplasm
PMID: 10506573

19. Binding
Participants: CBLB, ZAP70
Location: cytoplasm
PMID: 16503409

20. Binding
Participants: CXCR4, JAK1
Location: cytoplasm
PMID: 12163560

21. Binding
Participants: WAS, NCK1
Location: cytoplasm
PMID: 12135674

22. Binding
Participants: FYN, PTPN11
Location: cytoplasm
PMID: 11157475

23. Binding
Participants: LCK, DOK1
Location: cytoplasm
PMID: 15345598

24. Binding
Participants: PIK3R2:PIK3R1, JAK2
Location: cytoplasm
PMID: 11369622

25. Binding
Participants: CRK, PXN
Location: cytoplasm
PMID: 9722546

26. Transport
Equation: MAP2K1 [cytoplasm] → MAP2K1 [Nucleus]
PMID: 10997882

27. Binding
Participants: RASA1, DOK1
Location: cytoplasm
PMID: 15345598

28. Binding
Participants: FYN, DOK1
Location: cytoplasm
PMID: 15345598

29. Binding
Participants: PTK2, BCAR1
Location: cytoplasm
PMID: 12135674, 10753828

30. Binding
Participants: PXN, BCAR1
Location: cytoplasm
PMID: 9759889

31. Binding
Participants: CBL, PLCG1:PLCG2
Location: cytoplasm
Where:
  PLCG1:PLCG2 = complex of PLCG1, PLCG2
PMID: 16503409

32. Binding
Participants: CBLB, PLCG2:PLCG1
Location: Nucleus
Where:
  PLCG2:PLCG1 = complex of PLCG2, PLCG1
PMID: 16503409

33. Binding
Participants: INPP5D, PTPN11
Location: cytoplasm
PMID: 11157475

34. Transport
Equation: MAP2K3 [cytoplasm] → MAP2K3 [Nucleus]
PMID: 10997882

35. Binding
Participants: VAV1, RAC1
Location: cytoplasm
PMID: 16397238

36. Binding
Participants: CBL, FYN
Location: cytoplasm
PMID: 16503409

37. Binding
Participants: RHOA, VAV1
Location: cytoplasm
PMID: 16397238

38. Binding
Participants: VAV1, CXCR4
Location: cytoplasm
PMID: 15618472

39. Binding
Participants: STAT2, CXCR4
Location: cytoplasm
PMID: 10506573

40. Binding
Participants: CBL, NCK1
Location: cytoplasm
PMID: 16503409

41. Binding
Participants: PTK2B, RASA1
Location: cytoplasm
PMID: 15345598

42. Binding
Participants: STAT3, CXCR4
Location: cytoplasm
PMID: 10506573

43. Binding
Participants: STAT5B, CXCR4
Location: cytoplasm
PMID: 10506573

44. Transport
Equation: CTNNB1 [cytoplasm] → CTNNB1 [Nucleus]
PMID: 16469439

45. Transport
Equation: RELA [cytoplasm] → RELA [Nucleus]
PMID: 18814143, 19285061

46. Binding
Participants: PTPN11, CXCR4
Location: cytoplasm
PMID: 11157475

47. Binding
Participants: PTK2B, VAV1
Location: cytoplasm
PMID: 15345598

48. Binding
Participants: CXCR4
Location: plasma membrane
PMID: 10506573

49. Binding
Participants: HSPA8, CXCR4
Location: plasma membrane
PMID: 16365278

50. Binding
Participants: BCAR1, CRK
Location: cytoplasm
PMID: 10753828

51. Binding
Participants: CBL, CRKL
Location: cytoplasm
PMID: 11157475

52. Binding
Participants: GNA13, CXCR4
Location: cytoplasm
PMID: 11994484

53. Binding
Participants: CRK, PTK2B
Location: cytoplasm
PMID: 9722546

54. Binding
Participants: SRC, WAS
Location: cytoplasm
PMID: 12590707

55. Binding
Participants: CXCR4, CCR5
Location: plasma membrane
PMID: 18632580

56. Binding
Participants: CXCR4, GNAI1
Location: cytoplasm
PMID: 10506573

57. Binding
Participants: CBL, ZAP70
Location: cytoplasm
PMID: 16503409

58. Binding
Participants: WAS, CDC42
Location: cytoplasm
PMID: 11133739

59. Transport
Equation: RHOA [cytoplasm] → RHOA [plasma membrane]
PMID: 16210428

60. Binding
Participants: CXCR4, CXCR7 (ACKR3)
Location: plasma membrane
PMID: 19380869, 19001056

61. Binding
Participants: FYB (FYB1), CBLB
Location: Nucleus
PMID: 16503409

62. Binding
Participants: VCAM1, ITGA4
Location: extracellular region
PMID: 19109194

63. Binding
Participants: CBL, PTPN11
Location: cytoplasm
PMID: 11157475

64. Binding
Participants: BCAR1, CRKL
Location: cytoplasm
PMID: 10753828

65. Binding
Participants: JAK3, CXCR4
Location: cytoplasm
PMID: 10506573

66. Transport
Equation: MAPK3 [cytoplasm] → MAPK3 [Nucleus]
PMID: 16210428

67. Binding
Participants: CXCR4, PIK3R2:PIK3R1
Location: cytoplasm
PMID: 10491003

68. Binding
Participants: CBLB, FYN
Location: cytoplasm
PMID: 16503409

69. Binding
Participants: PTK2, PXN
Location: cytoplasm
PMID: 10753828

70. Binding
Participants: LYN, PIK3R2:PIK3R1
Location: cytoplasm
PMID: 12208881

71. Binding
Participants: CBLB, NCK1
Location: cytoplasm
PMID: 16503409

72. Binding
Participants: CXCR4, SOCS3
Location: cytoplasm
PMID: 12163560

73. Binding
Participants: CXCR4, SOCS1
Location: cytoplasm
PMID: 12163560

74. Binding
Participants: CBL, YWHAB
Location: cytoplasm
PMID: 11157475

75. Binding
Participants: PTK2B, ZAP70
Location: cytoplasm
PMID: 15345598

76. Binding
Participants: CXCR4, PTPRC
Location: plasma membrane
PMID: 12519755

77. Binding
Participants: CXCR4, JAK2
Location: cytoplasm
PMID: 10506573

78. Binding
Participants: RAC1, VAV2
Location: cytoplasm
PMID: 16397238

79. Transport
Equation: STAT5B [cytoplasm] → STAT5B [Nucleus]
PMID: 10506573

80. Binding
Participants: CRKL, DOK1
Location: cytoplasm
PMID: 15345598

81. Binding
Participants: CBLB, CRKL
Location: cytoplasm
PMID: 16503409

82. Transport
Equation: MAPK1 [cytoplasm] → MAPK1 [Nucleus]
PMID: 16210428

83. Binding
Participants: USP14, CXCR4
Location: cytoplasm
PMID: 19106094

84. Binding
Participants: DOK1, NCK1
Location: cytoplasm
PMID: 15345598

85. Phosphorylation
Equation: STAT3 → STAT3 {O4'-phospho-tyrosine at 705}
Location: cytoplasm

86. Phosphorylation
Equation: VAV2 → VAV2 {phosphorylated}
Location: cytoplasm

87. Phosphorylation
Equation: CXCR4 → CXCR4 {O-phospho-serine at 330, O-phospho-serine at 339}
Location: plasma membrane
Enzyme or catalyst: GRK6
PMID: 20048153

88. Phosphorylation
Equation: CXCR4 → CXCR4 {O-phospho-serine at 324, O-phospho-serine at 325}
Location: plasma membrane
Enzyme or catalyst: PRKCD:GRK6
Where:
  PRKCD:GRK6 = complex of PRKCD, GRK6
PMID: 20048153

89. Phosphorylation
Equation: EGFR → EGFR {phosphorylated}
Location: plasma membrane

90. Phosphorylation
Equation: LYN → LYN {phosphorylated}
Location: cytoplasm
Enzyme or catalyst: LYN
PMID: 12208881

91. Phosphorylation
Equation: VAV1 → VAV1 {O4'-phospho-tyrosine at 174}
Location: cytoplasm

92. Phosphorylation
Equation: ELK1 → ELK1 {phosphorylated}
Enzyme or catalyst: MAPK1
PMID: 10997882

93. Phosphorylation
Equation: JAK1 → JAK1 {phosphorylated}
Location: cytoplasm

94. Phosphorylation
Equation: PLCG1 → PLCG1 {phosphorylated}
Location: cytoplasm

95. Phosphorylation
Equation: CRKL → CRKL {phosphorylated}
Location: cytoplasm

96. Phosphorylation
Equation: PTPN11 → PTPN11 {phosphorylated}
Location: cytoplasm

97. Phosphorylation
Equation: RPS6 → RPS6 {phosphorylated}
Location: cytoplasm

98. Phosphorylation
Equation: SYK → SYK {phosphorylated}
Location: cytoplasm

99. Phosphorylation
Equation: FOXO1 → FOXO1 {O-phospho-serine at 256}
Location: cytoplasm

100. Phosphorylation
Equation: GSK3B → GSK3B {phosphorylated}
Location: cytoplasm

101. Phosphorylation
Equation: RAF1 → RAF1 {O-phospho-serine at 338}
Location: cytoplasm

102. Phosphorylation
Equation: CBLB → CBLB {phosphorylated}
Location: Nucleus

103. Phosphorylation
Equation: CHUK → CHUK {O-phospho-serine at 180}
Location: cytoplasm

104. Phosphorylation
Equation: IKBKB → IKBKB {O-phospho-serine at 181}
Location: cytoplasm

105. Phosphorylation
Equation: STAT2 → STAT2 {phosphorylated}
Location: cytoplasm

106. Phosphorylation
Equation: ZAP70 → ZAP70 {phosphorylated}
Location: cytoplasm

107. Phosphorylation
Equation: SRC → SRC {O4'-phospho-tyrosine at 416}
Location: cytoplasm
Enzyme or catalyst: SRC
PMID: 16210428

108. Phosphorylation
Equation: NCK1 → NCK1 {phosphorylated}
Location: cytoplasm

109. Phosphorylation
Equation: CBL → CBL {phosphorylated}
Location: cytoplasm

110. Phosphorylation
Equation: LCP2 → LCP2 {phosphorylated}
Location: cytoplasm

111. Protein cleavage
Equation: NFKBIB → NFKBIB
Location: cytoplasm

112. Phosphorylation
Equation: RPS6KA2 → RPS6KA2 {phosphorylated}
Location: cytoplasm

113. Phosphorylation
Equation: NFKBIA → NFKBIA {phosphorylated}
Location: cytoplasm

114. Phosphorylation
Equation: PTK2B → PTK2B {O4'-phospho-tyrosine at 881, O4'-phospho-tyrosine at 580, O4'-phospho-tyrosine at 402, O4'-phospho-tyrosine at 579}
Location: cytoplasm
Enzyme or catalyst: PTK2B
PMID: 12519755, 14712221, 15345598, 9722546

115. Phosphorylation
Equation: ELK1 → ELK1 {phosphorylated}
Enzyme or catalyst: MAPK3
PMID: 10997882

116. Phosphorylation
Equation: BAD → BAD {O-phospho-serine at 136}
Location: cytoplasm
Enzyme or catalyst: AKT1
PMID: 11544290

117. Phosphorylation
Equation: LCK → LCK {phosphorylated}
Location: cytoplasm

118. Phosphorylation
Equation: MAPK1 → MAPK1 {O4'-phospho-tyrosine at 205}
Location: cytoplasm

119. Phosphorylation
Equation: RPS6KB1 → RPS6KB1 {phosphorylated}
Location: cytoplasm

120. Phosphorylation
Equation: MAP2K2 → MAP2K2 {phosphorylated}
Location: cytoplasm

121. Protein cleavage
Equation: NFKBIA → NFKBIA
Location: cytoplasm

122. Phosphorylation
Equation: ESR2 → ESR2 {O-phospho-serine at 87}
Location: cytoplasm

123. Phosphorylation
Equation: BCAR1 → BCAR1 {phosphorylated}
Location: cytoplasm

124. Phosphorylation
Equation: DOK1 → DOK1 {phosphorylated}
Location: cytoplasm

125. Phosphorylation
Equation: ITK → ITK {phosphorylated}
Location: cytoplasm

126. Phosphorylation
Equation: SRC → SRC {phosphorylated}
Location: cytoplasm

127. Phosphorylation
Equation: PXN → PXN {phosphorylated}
Location: cytoplasm

128. Phosphorylation
Equation: PIK3R1 → PIK3R1 {phosphorylated}
Location: cytoplasm

129. Phosphorylation
Equation: RELA → RELA {O-phospho-serine at 276}
Location: cytoplasm

130. Phosphorylation
Equation: FOXO3 → FOXO3 {O-phospho-serine at 318}
Location: cytoplasm

131. Phosphorylation
Equation: STAT4 → STAT4 {phosphorylated}
Location: cytoplasm

132. Phosphorylation
Equation: CFL1 → CFL1 {O-phospho-serine at 3}
Enzyme or catalyst: LIMK1
PMID: 11784854

133. Phosphorylation
Equation: TYK2 → TYK2 {phosphorylated}
Location: cytoplasm

134. Phosphorylation
Equation: CRK → CRK {phosphorylated}
Location: cytoplasm

135. Phosphorylation
Equation: BAD → BAD {O-phospho-serine at 112}
Location: cytoplasm
Enzyme or catalyst: RPS6KA3
PMID: 11544290

136. Phosphorylation
Equation: MAPK3 → MAPK3 {O-phospho-threonine at 202}
Location: cytoplasm

137. Phosphorylation
Equation: ATF1 → ATF1 {phosphorylated}
Location: Nucleus

138. Phosphorylation
Equation: PTK2B → PTK2B {phosphorylated}
Location: cytoplasm

139. Phosphorylation
Equation: BAD → BAD {phosphorylated}
Location: cytoplasm

140. Phosphorylation
Equation: PTPRC → PTPRC {phosphorylated}
Location: plasma membrane

141. Phosphorylation
Equation: MAP2K1 → MAP2K1 {phosphorylated}
Location: cytoplasm

142. Phosphorylation
Equation: STAT5B → STAT5B {phosphorylated}
Location: cytoplasm

143. Phosphorylation
Equation: CREB1 → CREB1 {phosphorylated}
Location: cytoplasm

144. Phosphorylation
Equation: STAT3 → STAT3 {phosphorylated}
Location: cytoplasm

145. Phosphorylation
Equation: PAK1 → PAK1 {phosphorylated}
Location: cytoplasm

146. Phosphorylation
Equation: AKT1 → AKT1 {O-phospho-serine at 473}
Location: cytoplasm

147. Phosphorylation
Equation: CHUK → CHUK {phosphorylated}
Location: cytoplasm

148. Phosphorylation
Equation: CXCR4 → CXCR4 {O-phospho-serine at 339}
Location: cytoplasm
Enzyme or catalyst: PIM1
PMID: 19687226

149. Phosphorylation
Equation: WAS → WAS {phosphorylated}
Location: cytoplasm

Members (95): ACKR3, AKT1, ARRB2, ATF1, BAD, BCAR1, CBL, CBLB, CCR5, CDC42, CFL1, CHUK, CREB1, CRK, CRKL, CTNNB1, CXCL12, CXCR4, DOK1, EGFR, ELK1, ESR2, FOXO1, FOXO3, FYB1, FYN, GNA13, GNAI1, GRK6, GSK3B, HSPA8, ICAM1, IKBKB, INPP5D, ITGA4, ITGB2, ITK, JAK1, JAK2, JAK3, LCK, LCP2, LIMK1, LYN, MAP2K1, MAP2K2, MAP2K3, MAPK1, MAPK3, NCK1, NFKB1, NFKBIA, NFKBIB, PAK1, PIK3R1, PIK3R2, PIM1, PLCG1, PLCG2, PRKCD, PRKCZ, PTK2, PTK2B, PTPN11, PTPN6, PTPRC, PXN, RAC1, RAF1, RASA1, RELA, RHOA, RPS6, RPS6KA2, RPS6KA3, RPS6KB1, SDC4, SOCS1, SOCS3, SRC, STAT1, STAT2, STAT3, STAT4, STAT5B, SYK, TFF2, TYK2, USP14, VAV1, VAV2, VCAM1, WAS, YWHAB, ZAP70